ATG5: pathway-derived functional interactions
Reactome functional interaction network. Organism: Homo sapiens.

ATG5 acts on [catalysis] ATG3.
ATG5 is functionally linked, without direction, to [same complex, shared input] ATG10, ATG12, ATG16L1, FUNDC1, IFIH1, MAP1LC3A, MAP1LC3B, MFN1, MFN2, MTERF3, RIGI, RNF135, SQSTM1, TOMM20, TRIM25, TRIM4, VDAC1, VDAC2, WIPI2.
ATG5 is functionally linked, without direction, to [same complex] MAVS.
ATG5 is inhibited by (-) [inhibition, same complex, shared input] ATG16L2.